pathway: Amino sugar and nucleotide sugar metabolism

ModelSEED model template for mycobacteria. Each reaction is followed by the functional roles that bring it into a model.

H2O + Chitobiose => 2 N-Acetyl-D-glucosamine (rxn00016; conditional)
  requires: Beta-hexosaminidase (EC 3.2.1.52)
H2O + N-Acetyl-D-glucosamine <=> Acetate + GLUM (rxn00891; conditional)
  requires: N-acetylglucosamine deacetylase (EC 3.5.1.33)
Acetyl-CoA + GLUM <=> CoA + H+ + N-Acetyl-D-glucosamine (rxn00895; conditional)
ATP + N-Acetyl-D-glucosamine <=> ADP + H+ + N-Acetyl-D-glucosamine 6-phosphate (rxn00892; conditional)
  requires: predicted N-acetylglucosamine kinase, glucokinase-like (EC 2.7.1.59) OR novel N-acetylglucosamine kinase of eukaryotic type (EC 2.7.1.59)
H2O + N-Acetyl-D-glucosamine 6-phosphate <=> Acetate + D-Glucosamine phosphate (rxn01484; conditional)
  requires: N-acetylglucosamine-6-phosphate deacetylase (EC 3.5.1.25)
H2O + D-Glucosamine phosphate => NH3 + D-fructose-6-phosphate (rxn00552; conditional)
  requires: Glucosamine-6-phosphate deaminase (EC 3.5.99.6) OR Glucosamine-6-phosphate deaminase [isomerizing], alternative (EC 3.5.99.6)
L-Glutamine + D-fructose-6-phosphate <=> L-Glutamate + D-Glucosamine phosphate (rxn00555; conditional)
  requires: Glucosamine--fructose-6-phosphate aminotransferase [isomerizing] (EC 2.6.1.16)
Acetyl-CoA + D-Glucosamine phosphate => CoA + H+ + N-Acetyl-D-glucosamine 6-phosphate (rxn01483; conditional)
  requires: Glucosamine 6-phosphate N-acetyltransferase (EC 2.3.1.4)
N-Acetyl-D-glucosamine 6-phosphate <=> N-Acetyl-D-glucosamine1-phosphate (rxn01505; conditional)
  requires: Phosphoacetylglucosamine mutase (EC 5.4.2.3)
UTP + H+ + N-Acetyl-D-glucosamine1-phosphate <=> PPi + UDP-N-acetylglucosamine (rxn00293; conditional)
  requires: (Glucosamine-1-phosphate N-acetyltransferase (EC 2.3.1.157) AND N-acetylglucosamine-1-phosphate uridyltransferase (EC 2.7.7.23)) OR N-acetylglucosamine-1-phosphate uridyltransferase eukaryotic (EC 2.7.7.23)
H2O + UDP-N-acetylglucosamine => UDP + H+ + N-Acetyl-D-mannosamine (rxn00292; conditional)
  requires: UDP-N-acetylglucosamine 2-epimerase (EC 5.1.3.14)
H2O + Phosphoenolpyruvate + N-Acetyl-D-mannosamine => Phosphate + Neu5Ac (rxn01316; conditional)
  requires: N-acetylneuraminate synthase (EC 2.5.1.56)
CTP + Neu5Ac => PPi + CMP-N-acetylneuraminate (rxn00827; conditional)
  requires: N-Acetylneuraminate cytidylyltransferase (EC 2.7.7.43)
UDP-glucose <=> UDP-galactose (rxn00214; conditional)
  requires: UDP-glucose 4-epimerase (EC 5.1.3.2)
H2O + 2 NAD + UDP-galactose <=> 2 NADH + 3 H+ + UDPgalacturonate (rxn00354; gapfilling)
PPi + UDPgalacturonate <=> UTP + H+ + D-Galacturonate 1-phosphate (rxn01909; conditional)
UTP + H+ + D-Galactose 1-phosphate <=> PPi + UDP-galactose (rxn00355; conditional)
  requires: Galactose-1-phosphate uridylyltransferase (EC 2.7.7.10)
UDP-glucose + D-Galactose 1-phosphate <=> UDP-galactose + Glucose-1-phosphate (rxn00701; conditional)
  requires: UDP-glucose---hexose-1-phosphate uridylyltransferase (EC 2.7.7.12)
ATP + H+ + Glucose-1-phosphate <=> PPi + ADPglucose (rxn00695; conditional)
  requires: Glucose-1-phosphate adenylyltransferase (EC 2.7.7.27) AND Glycogen biosynthesis protein GlgD, glucose-1-phosphate adenylyltransferase family
UDP-glucose <=> H2O + UDP-4-oxo-6-deoxy-D-glucose (rxn00215; conditional)
ATP + Galactose <=> ADP + H+ + D-Galactose 1-phosphate (rxn00808; conditional)
  requires: Galactokinase (EC 2.7.1.6)
ATP + beta D-Galactose => ADP + H+ + D-Galactose 1-phosphate (rxn15120; gapfilling)
ATP + alpha-D-Galactose => ADP + H+ + D-Galactose 1-phosphate (rxn15121; gapfilling)
ATP + D-Mannose <=> ADP + H+ + D-mannose-6-phosphate (rxn00975; conditional)
  requires: Fructokinase in mannoside utilization gene cluster (EC 2.7.1.4)
D-mannose-6-phosphate <=> D-Mannose1-phosphate (rxn01329; conditional)
  requires: Phosphomannomutase (EC 5.4.2.8)
GDP + H+ + D-Mannose1-phosphate <=> Phosphate + GDP-mannose (rxn00640; conditional)
  requires: Mannose-1-phosphate guanylyltransferase (GDP) (EC 2.7.7.22) OR mannose-1-phosphate guanylyltransferase (GDP) (EC 2.7.7.22)
H2O + 2 NAD + GDP-mannose <=> 2 NADH + 3 H+ + GDP-D-mannuronate (rxn00638; conditional)
  requires: GDP-mannose 6-dehydrogenase (EC 1.1.1.132)
H+ + UDPglucuronate <=> CO2 + UDP-xylose (rxn01007; conditional)
UTP + H+ + alpha-D-Xylose 1-phosphate <=> PPi + UDP-xylose (rxn01074; conditional)
UDP-L-arabinose <=> UDP-xylose (rxn01075; conditional)
UDPglucuronate <=> UDPgalacturonate (rxn01008; conditional)
H+ + UDPgalacturonate <=> CO2 + UDP-L-arabinose (rxn01910; conditional)
UTP + H+ + beta-L-Arabinose 1-phosphate <=> PPi + UDP-L-arabinose (rxn06306; conditional)
H+ + UDPglucuronate <=> CO2 + UDP-apiose (rxn01009; gapfilling)
ATP + L-Arabinose <=> ADP + H+ + beta-L-Arabinose 1-phosphate (rxn01287; conditional)
ATP + beta-L-Arabinose => ADP + H+ + beta-L-Arabinose 1-phosphate (rxn15234; gapfilling)
ATP + alpha-L-Arabinose => ADP + H+ + beta-L-Arabinose 1-phosphate (rxn15235; gapfilling)
ATP + D-Galacturonate <=> ADP + H+ + D-Galacturonate 1-phosphate (rxn01455; conditional)
ATP + galacturonate => ADP + H+ + D-Galacturonate 1-phosphate (rxn15290; gapfilling)
D-Glucosamine1-phosphate <=> D-Glucosamine phosphate (rxn01485; conditional)
  requires: Phosphoglucosamine mutase (EC 5.4.2.10)
H2O + D-Glucosamine phosphate => NH3 + beta-D-Fructose 6-phosphate (rxn15061; gapfilling)
L-Glutamine + beta-D-Fructose 6-phosphate <=> L-Glutamate + D-Glucosamine phosphate (rxn15064; gapfilling)
L-Glutamate + UDP-L-Ara4O <=> 2-Oxoglutarate + UDP-L-Ara4N (rxn07474; conditional)
  requires: UDP-4-amino-4,6-dideoxy-N-acetyl-beta-L-altrosamine transaminase (EC 2.6.1.92)
2-Oxoglutarate + UDP-2-acetamido-4-amino-2,4,6-trideoxyglucose <=> L-Glutamate + UDP-2-acetamido-4-dehydro-2,6-dideoxyglucose (rxn03122; conditional)
2-Oxoglutarate + UDP-4-amino-4,6-dideoxy-N-acetyl-beta-L-altrosamine <=> L-Glutamate + UDP-2-acetamido-2,6-dideoxy-beta-L-arabino-hexos-4-ulose (rxn16666; gapfilling)
ATP + L-Fucose <=> ADP + H+ + L-Fucose 1-phosphate (rxn02262; conditional)
GTP + H+ + L-Fucose 1-phosphate <=> PPi + GDP-L-fucose (rxn01431; conditional)
NADP + GDP-L-fucose <=> NADPH + H+ + GDP-4-dehydro-D-rhamnose (rxn03962; conditional)
  requires: GDP-L-fucose synthetase (EC 1.1.1.271) OR GDP-L-fucose synthase (EC 1.1.1.271)
NAD + GDP-6-deoxy-D-talose <=> NADH + H+ + GDP-4-dehydro-D-rhamnose (rxn02437; conditional)
  requires: GDP-6-deoxy-D-talose 4-dehydrogenase (EC 1.1.1.135)
NAD + GDP-D-rhamnose <=> NADH + H+ + GDP-4-dehydro-D-rhamnose (rxn02438; conditional)
  requires: GDP-4-dehydro-D-rhamnose reductase (EC 1.1.1.187) OR GDP-4-dehydro-6-deoxy-D-mannose reductase (EC 1.1.1.281)
NADP + GDP-6-deoxy-D-talose <=> NADPH + H+ + GDP-4-dehydro-D-rhamnose (rxn02439; conditional)
  requires: GDP-6-deoxy-D-talose 4-dehydrogenase (EC 1.1.1.135)
NADP + GDP-D-rhamnose <=> NADPH + H+ + GDP-4-dehydro-D-rhamnose (rxn02440; conditional)
  requires: GDP-4-dehydro-D-rhamnose reductase (EC 1.1.1.187) OR GDP-4-dehydro-6-deoxy-D-mannose reductase (EC 1.1.1.281)
H2O + NAD + CDP-4-dehydro-3,6-dideoxy-D-glucose <=> NADH + H+ + CDP-4-dehydro-6-deoxy-D-glucose (rxn02432; conditional)
H2O + NADP + CDP-4-dehydro-3,6-dideoxy-D-glucose <=> NADPH + H+ + CDP-4-dehydro-6-deoxy-D-glucose (rxn02433; conditional)
NADPH + H+ + CDP-4-dehydro-3,6-dideoxy-D-glucose <=> NADP + CDPparatose (rxn02974; gapfilling)
CDPparatose <=> CDPtyvelose (rxn02975; conditional)
Acetyl-CoA + D-Glucosamine1-phosphate => CoA + H+ + N-Acetyl-D-glucosamine1-phosphate (rxn03638; conditional)
  requires: Glucosamine-1-phosphate N-acetyltransferase (EC 2.3.1.157) AND N-acetylglucosamine-1-phosphate uridyltransferase (EC 2.7.7.23)
D-Mannose + Protein N-pros-phosphohistidine <=> D-mannose-6-phosphate + Protein histidine (rxn06201; conditional)
D-mannose-6-phosphate <=> beta-D-Fructose 6-phosphate (rxn15270; gapfilling)
ATP + beta-D-Fructose => ADP + H+ + beta-D-Fructose 6-phosphate (rxn15435; gapfilling)
alpha-D-Glucose 6-phosphate <=> beta-D-Fructose 6-phosphate (rxn15364; gapfilling)
D-Glucose + Protein N-pros-phosphohistidine <=> D-glucose-6-phosphate + Protein histidine (rxn06231; conditional)
Glucose-1-phosphate <=> D-glucose-6-phosphate (rxn00704; conditional)
  requires: Phosphoglucomutase (EC 5.4.2.2)
NAD + UDPglucuronate <=> NADH + CO2 + UDP-L-Ara4O (rxn07473; conditional)
  requires: UDP-glucuronic acid dehydrogenase (UDP-4-keto-hexauronic acid decarboxylating) (EC 1.1.1.305)
H2O + MurNAc 6-phosphate <=> D-Lactate + N-Acetyl-D-glucosamine 6-phosphate (rxn08044; conditional)
N-Acetyl-D-glucosamine 6-phosphate <=> N-Acetylmannosamine 6-phosphate (rxn01506; conditional)
  requires: N-acetylmannosamine-6-phosphate 2-epimerase (EC 5.1.3.9)
Phosphate + N-Acetylneuraminate 9-phosphate <=> H2O + Phosphoenolpyruvate + N-Acetylmannosamine 6-phosphate (rxn03064; conditional)
H2O + N-Acetylneuraminate 9-phosphate <=> Phosphate + Neu5Ac (rxn01317; conditional)
Neu5Ac <=> Pyruvate + N-Acetyl-D-mannosamine (rxn01322; conditional)
  requires: N-acetylneuraminate lyase (EC 4.1.3.3)
ATP + N-Acetyl-D-mannosamine <=> ADP + H+ + N-Acetylmannosamine 6-phosphate (rxn01951; conditional)
  requires: N-acetylmannosamine kinase (EC 2.7.1.60)
NADPH + H+ + CDP-4-dehydro-3,6-dideoxy-D-glucose <=> NADP + CDP-abequose (rxn13999; conditional)
NADH + H+ + CDP-4-dehydro-3,6-dideoxy-D-glucose epimer <=> NAD + CDP-ascarylose (rxn14262; gapfilling)
NADPH + H+ + CDP-4-dehydro-3,6-dideoxy-D-glucose epimer <=> NADP + CDP-ascarylose (rxn14378; gapfilling)
H2O + Chitobiose => 2 N-Acetyl-beta-D-glucosamine (rxn15005; gapfilling)
H2O + N-Acetyl-beta-D-glucosamine <=> Acetate + beta-D-Glucosamine (rxn15154; gapfilling)
Acetyl-CoA + beta-D-Glucosamine => CoA + H+ + N-Acetyl-beta-D-glucosamine (rxn15158; gapfilling)
ATP + N-Acetyl-beta-D-glucosamine => ADP + H+ + N-Acetyl-D-glucosamine 6-phosphate (rxn15155; gapfilling)
N-Acetyl-D-glucosamine 6-phosphate <=> N-Acetyl-alpha-D-glucosamine 1-phosphate (rxn33502; gapfilling)
UTP + H+ + N-Acetyl-alpha-D-glucosamine 1-phosphate <=> PPi + UDP-N-acetylglucosamine (rxn28025; gapfilling)
UDP-N-acetylglucosamine <=> UDP-N-acetyl-D-galactosamine (rxn00295; conditional)
  requires: UDP-N-acetylglucosamine 4-epimerase (EC 5.1.3.7) OR UDP-glucose 4-epimerase (EC 5.1.3.2)
H2O + 2 NAD + UDP-N-acetyl-D-galactosamine <=> 2 NADH + 3 H+ + UDP-N-acetyl-D-galactosaminuronic acid (rxn04703; gapfilling)
UDP-N-acetyl-D-glucosaminouronate <=> UDP-N-acetyl-D-galactosaminuronic acid (rxn14342; conditional)
H2O => N-Acetyl-beta-D-glucosamine (rxn15160; gapfilling)
N-Acetyl-beta-D-glucosamine <=> N-Acetyl-D-mannosamine (rxn15161; gapfilling)
H2O + Phosphoenolpyruvate + N-Acetyl-D-mannosamine => Phosphate + N-Acetyl-alpha-neuraminate (rxn15254; gapfilling)
CTP + N-Acetyl-alpha-neuraminate => PPi + CMP-N-acetylneuraminate (rxn15145; gapfilling)
ATP + alpha-D-Mannose => ADP + H+ + D-mannose-6-phosphate (rxn15173; gapfilling)
ATP + beta-D-Mannose => ADP + H+ + D-mannose-6-phosphate (rxn15174; gapfilling)
H2O => alpha-D-Xylose (rxn15193; gapfilling)
H2O => beta-D-Xylose (rxn15194; gapfilling)
H2O => beta-L-Arabinose (rxn15246; gapfilling)
H2O => alpha-L-Arabinose (rxn15247; gapfilling)
ATP + alpha-D-Glucose => ADP + H+ + alpha-D-Glucose 6-phosphate (rxn15249; gapfilling)
Glucose-1-phosphate <=> alpha-D-Glucose 6-phosphate (rxn20583; gapfilling)
H2O => beta-D-Glucosamine (rxn15289; gapfilling)
ATP + beta-D-Glucosamine => ADP + H+ + D-Glucosamine phosphate (rxn15284; gapfilling)
ATP + GLUM <=> ADP + H+ + D-Glucosamine phosphate (rxn01439; conditional)
alpha-D-Glucose => alpha-D-Glucose 6-phosphate (rxn15314; gapfilling)
Protein N-pros-phosphohistidine + alpha-D-Mannose => D-mannose-6-phosphate + Protein histidine (rxn15350; gapfilling)
beta-D-Mannose + Protein N-pros-phosphohistidine => D-mannose-6-phosphate + Protein histidine (rxn15351; gapfilling)
Protein N-pros-phosphohistidine + alpha-D-Glucose => Protein histidine + alpha-D-Glucose 6-phosphate (rxn15363; gapfilling)
N-Acetylmuramate + Protein N-pros-phosphohistidine => Protein histidine + N-Acetyl-beta-muramate 6-phosphate (rxn15746; gapfilling)
H2O + N-Acetyl-beta-muramate 6-phosphate => D-Lactate + N-Acetyl-D-glucosamine 6-phosphate (rxn15745; gapfilling)
L-Fucose + Protein N-pros-phosphohistidine => L-Fucose 1-phosphate + Protein histidine (rxn15825; gapfilling)
UDP-2,3-diacetamido-2,3-dideoxy-alpha-D-glucuronate <=> UDP-2,3-diacetamido-2,3-dideoxy-alpha-D-mannuronate (rxn16442; gapfilling)
Acetyl-CoA + UDP-4-amino-4,6-dideoxy-N-acetyl-beta-L-altrosamine => CoA + H+ + UDP-2,4-bis(acetamido)-2,4,6-trideoxy-beta-L-altropyranose (rxn16683; gapfilling)
H2O + UDP-2,4-bis(acetamido)-2,4,6-trideoxy-beta-L-altropyranose => UDP + H+ + 2,4-Bis(acetamido)-2,4,6-trideoxy-beta-L-altropyranose (rxn16675; gapfilling)
H2O + Phosphoenolpyruvate + 2,4-Bis(acetamido)-2,4,6-trideoxy-beta-L-altropyranose => Phosphate + Pseudaminic acid (rxn16682; gapfilling)
CTP + Pseudaminic acid => PPi + CMP-pseudaminic acid (rxn16684; gapfilling)
H2O + Phosphoenolpyruvate + 2,4-diacetamido-2,4,6-trideoxy-D-mannopyranose => Phosphate + 5,7-diacetamido-3,5,7,9-tetradeoxy-D-glycero-D-galacto-nonulopyranosonic acid (rxn22647; gapfilling)
CTP + 5,7-diacetamido-3,5,7,9-tetradeoxy-D-glycero-D-galacto-nonulopyranosonic acid => PPi + CMP-legionaminate (rxn22648; gapfilling)
Acetyl-CoA + D-Glucosamine1-phosphate => CoA + H+ + N-Acetyl-alpha-D-glucosamine 1-phosphate (rxn33581; gapfilling)
UDP-N-acetylglucosamine <=> UDP-N-acetyl-D-mannosamine (rxn00297; conditional)
  requires: UDP-N-acetylglucosamine 2-epimerase (EC 5.1.3.14)
UDP + H+ + N-Acetyl-D-mannosamine <=> H2O + UDP-N-acetyl-D-mannosamine (rxn01953; conditional)
H2O + Phosphoenolpyruvate + N-Acetyl-D-mannosamine => Phosphate + N-Acetyl-beta-neuraminate (rxn15255; gapfilling)
CTP + N-Acetyl-beta-neuraminate => PPi + CMP-N-acetylneuraminate (rxn15146; gapfilling)
H2O + 2 NAD + UDP-N-acetylglucosamine <=> 2 NADH + 3 H+ + UDP-N-acetyl-D-glucosaminouronate (rxn00298; conditional)
  requires: UDP-N-acetylglucosamine 6-dehydrogenase (EC 1.1.1.136)
UDP-N-acetylglucosamine + Phosphoenolpyruvate <=> Phosphate + UDP-N-acetylglucosamine enolpyruvate (rxn00461; conditional)
  requires: UDP-N-acetylglucosamine 1-carboxyvinyltransferase (EC 2.5.1.7)
NAD + UDP-MurNAc <=> NADH + H+ + UDP-N-acetylglucosamine enolpyruvate (rxn02284; conditional)
  requires: UDP-N-acetylmuramate dehydrogenase (EC 1.1.1.158)
GTP + H+ + D-Mannose1-phosphate <=> PPi + GDP-mannose (rxn00641; conditional)
  requires: Mannose-1-phosphate guanylyltransferase (EC 2.7.7.13 ) OR mannose-1-phosphate guanylyltransferase (EC 2.7.7.13)
GDP-mannose => H2O + GDP-4-dehydro-D-rhamnose (rxn00642; conditional)
  requires: GDP-mannose 4,6-dehydratase (EC 4.2.1.47)
GTP + H+ + Glucose-1-phosphate <=> PPi + GDP-glucose (rxn00700; conditional)
CTP + H+ + Glucose-1-phosphate <=> PPi + CDP-glucose (rxn00702; conditional)
  requires: Glucose-1-phosphate cytidylyltransferase (EC 2.7.7.33)
CDP-glucose => H2O + CDP-4-dehydro-6-deoxy-D-glucose (rxn01750; conditional)
  requires: Similar to CDP-glucose 4,6-dehydratase (EC 4.2.1.45)
N-Acetyl-D-glucosamine <=> N-Acetyl-D-mannosamine (rxn00897; conditional)
  requires: N-acylglucosamine 2-epimerase (EC 5.1.3.8)
N-Acetyl-alpha-neuraminate <=> Pyruvate + N-Acetyl-D-mannosamine (rxn15266; gapfilling)
N-Acetyl-beta-neuraminate <=> Pyruvate + N-Acetyl-D-mannosamine (rxn15267; gapfilling)
NADP + UDP-MurNAc <=> NADPH + H+ + UDP-N-acetylglucosamine enolpyruvate (rxn02285; conditional)
  requires: UDP-N-acetylenolpyruvoylglucosamine reductase (EC 1.1.1.158) OR UDP-N-acetylmuramate dehydrogenase (EC 1.1.1.158)
H2O + 2 NAD + UDP-N-acetyl-D-mannosamine <=> 2 NADH + 3 H+ + UDP-N-acetyl-D-mannosaminouronate (rxn02377; conditional)
  requires: UDP-N-acetyl-D-mannosamine dehydrogenase (EC 1.1.1.-)
CTP + NeuNGc <=> PPi + CMP-NeuNGc (rxn02943; conditional)
GLUM + Protein N-pros-phosphohistidine <=> D-Glucosamine phosphate + Protein histidine (rxn06202; conditional)
N-Acetyl-D-glucosamine + Protein N-pros-phosphohistidine <=> N-Acetyl-D-glucosamine 6-phosphate + Protein histidine (rxn06883; conditional)
10-Formyltetrahydrofolate + UDP-L-Ara4N <=> H+ + Tetrahydrofolate + UDP-L-Ara4FN (rxn07475; conditional)
Undecaprenylphosphate + UDP-L-Ara4FN <=> UDP + Undecaprenyl phosphate alpha-L-Ara4FN (rxn07476; conditional)
UDP-L-Ara4FN + di-trans,poly-cis-Undecaprenyl phosphate <=> UDP + Undecaprenyl phosphate alpha-L-Ara4FN (rxn26064; gapfilling)
O2 + 2 H+ + 2 Ferrocytochrome b5 + N-Acetyl-alpha-neuraminate <=> H2O + NeuNGc + 2 Ferricytochrome b5 (rxn15252; gapfilling)
O2 + 2 H+ + 2 Ferrocytochrome b5 + N-Acetyl-beta-neuraminate <=> H2O + NeuNGc + 2 Ferricytochrome b5 (rxn15253; gapfilling)
H2O + N-Acetylneuraminate 9-phosphate <=> Phosphate + N-Acetyl-alpha-neuraminate (rxn15256; gapfilling)
H2O + N-Acetylneuraminate 9-phosphate <=> Phosphate + N-Acetyl-beta-neuraminate (rxn15257; gapfilling)
beta-D-Glucosamine + Protein N-pros-phosphohistidine => D-Glucosamine phosphate + Protein histidine (rxn15352; gapfilling)
N-Acetyl-beta-D-glucosamine + Protein N-pros-phosphohistidine => N-Acetyl-D-glucosamine 6-phosphate + Protein histidine (rxn15535; gapfilling)
UDP-N-acetylglucosamine => H2O + UDP-2-acetamido-2,6-dideoxy-beta-L-arabino-hexos-4-ulose (rxn16543; gapfilling)
UDP-N-acetylglucosamine => H2O + UDP-2-acetamido-4-dehydro-2,6-dideoxyglucose (rxn23510; gapfilling)